gpr143 (ZFIN:ZDB-GENE-040426-1476)
Organism: Danio rerio
Type: Gene Ontology causal activity model

Annotated activities:
- gpr143 acts causally upstream of or within melanosome organization [PMID 25690007]